MCM5 (Homo sapiens): relations recorded in Comparative Toxicogenomics Database
Pathway Commons computed the links between genes from records about chemicals. Many just mean that two genes share a chemical or a treatment in the cited papers.

MCM5 has its expression controlled by EGF [PMID 24758408]; NOG [PMID 27188386]; PIK3CA [PMID 20453058].
MCM5 is affected by 1-chloro-2,4-dinitrobenzene; 17beta-estradiol [PMID 17268063, 19167446, 24758408]; 2,3,7,8-tetrachlorodibenzodioxine [PMID 12377990, 15591033, 16714409, 21570461, 22574217, 26159488 and 3 more]; 2-methylcholine [PMID 21179406]; 5-aza-2'-deoxycytidine [PMID 17630775]; 5-azacytidine [PMID 18720364]; AM-251 [PMID 16500647]; Arsenic [PMID 26771251]; Arsenic Trioxide [PMID 20458559, 26705709]; Copper [PMID 20971185, 30911355]; Enterolactone [PMID 19167446]; GW 3965 [PMID 31437187]; GW 4064 [PMID 31437187]; Glyphosate [PMID 31295307]; Manganese [PMID 17175027]; Nonylphenol [PMID 33516137]; Resveratrol [PMID 19167446]; Selenium [PMID 19244175]; acrolein [PMID 32699268]; all-trans-retinoic acid [PMID 16249480]; alpha-pinene [PMID 32699268]; aristolochic acid A [PMID 33212167]; atrazine [PMID 22378314]; avobenzone [PMID 31016361]; azathioprine [PMID 22623647].
MCM5 is affected by benzo[a]pyrene [PMID 19770486, 20713471, 21632981, 27901495, 32234424]; bis(2-chloroethyl) sulfide [PMID 25102026]; bis(2-ethylhexyl) phthalate [PMID 31163220]; bisphenol A [PMID 17268063, 21786754, 24552547, 25181051, 28159858, 29027980 and 6 more]; butan-1-ol [PMID 29432896]; cadmium atom [PMID 21297354]; cadmium dichloride [PMID 12760830]; calcitriol [PMID 21592394]; calycosin [PMID 24455688]; cannabidiol [PMID 36519830]; chelator [PMID 30911355]; chlorpromazine [PMID 15924885]; cisplatin [PMID 27594783]; cobalt dichloride [PMID 19320972, 19376846]; copper(II) chloride [PMID 19789329]; coumarin [PMID 35688186]; coumestrol [PMID 19167446]; cyclosporin A [PMID 20106945, 21632981, 25562108]; dioxygen [PMID 17175027, 26516004]; disulfiram [PMID 19789329]; dorsomorphin [PMID 27188386]; doxorubicin [PMID 29803840, 30031762]; endosulfan [PMID 26159488]; ethanol [PMID 29432896]; hydrogen peroxide [PMID 23410634].
MCM5 is affected by ivermectin [PMID 32959892]; lithium chloride [PMID 17440966]; manganese(II) chloride [PMID 17175027]; menadione [PMID 20044591, 23410634]; methylisothiazolinone [PMID 31629900]; nickel atom [PMID 25583101]; niclosamide [PMID 36318118]; ozone [PMID 32699268, 35430440]; perfluorooctanoic acid [PMID 26879310]; phenethyl isothiocyanate [PMID 26678675]; phenobarbital [PMID 19159669]; phenylmercury acetate [PMID 26272509, 27188386]; pinosylvin [PMID 23333577]; piroxicam [PMID 21858171]; progesterone [PMID 16966611, 21795739]; propanal [PMID 26079696]; ribonucleotide; sodium arsenite [PMID 20371982, 28589171, 28595984, 34032870]; sunitinib [PMID 31533062]; tamoxifen [PMID 24758408]; temozolomide [PMID 31758290]; tert-butyl hydroperoxide [PMID 15336504, 23410634]; testosterone [PMID 21592394]; thalidomide [PMID 18720364]; thapsigargin [PMID 22378314].
MCM5 is affected by trichostatin A [PMID 23770000, 28542535]; troglitazone [PMID 19140230]; tunicamycin [PMID 22378314]; urethane [PMID 28818685]; valproic acid [PMID 25979313]; volatile organic compound [PMID 32699268].